RNA polymerase II complex, chromatin structure modifying
Homo sapiens, CORUM

RNA polymerase II complex contains chromatin structure remodeling activity and histone acetyltransferase activity.Notably, the general transcription factors are absent from this complex. Since the authors did not specify SNF2 (= SMARCA) and BAF60 (=SMARCD), we used isoform SNF2A (=SMARCA2) and BAF60A (=SMARCD1).

Functions: DNA binding; nucleus; DNA topological change; DNA-templated transcription
Cell line: HeLa cells
Purification: affinity chromatography technology
Reference: PMID 9710619

Subunits (16):
- CCNC (cyclin C): Cyclin-C
- CDK8 (cyclin dependent kinase 8): Cyclin-dependent kinase 8
- DRAP1 (DR1 associated protein 1): Dr1-associated corepressor
- GTF2B (general transcription factor IIB): Transcription initiation factor IIB
- GTF2E1 (general transcription factor IIE subunit 1): General transcription factor IIE subunit 1
- GTF2F1 (general transcription factor IIF subunit 1): General transcription factor IIF subunit 1
- GTF2H1 (general transcription factor IIH subunit 1): General transcription factor IIH subunit 1
- MED21 (mediator complex subunit 21): Mediator of RNA polymerase II transcription subunit 21
- PCSK4 (proprotein convertase subtilisin/kexin type 4): Proprotein convertase subtilisin/kexin type 4
- POLR2A (RNA polymerase II subunit A): DNA-directed RNA polymerase II subunit RPB1
- SMARCA2 (SWI/SNF related BAF chromatin remodeling complex subunit ATPase 2): Probable global transcription activator SNF2L2
- SMARCB1 (SWI/SNF related BAF chromatin remodeling complex subunit B1): SWI/SNF-related matrix-associated actin-dependent regulator of chromatin subfamily B member 1
- SMARCC1 (SWI/SNF related BAF chromatin remodeling complex subunit C1): SWI/SNF complex subunit SMARCC1
- SMARCC2 (SWI/SNF related BAF chromatin remodeling complex subunit C2): SWI/SNF complex subunit SMARCC2
- SMARCD1 (SWI/SNF related BAF chromatin remodeling complex subunit D1): SWI/SNF-related matrix-associated actin-dependent regulator of chromatin subfamily D member 1
- TBP (TATA-box binding protein): TATA-box-binding protein
